SULT2B1 (Homo sapiens): relations recorded in Comparative Toxicogenomics Database
Gene-to-gene relations here were derived automatically, often by joining two papers through a shared chemical. They need not mean that one gene acts on the other.

SULT2B1 catalyses a step that follows the step catalysed by CYP17A1 [PMID 2268288, 8185618, 9536209, 9799594, 9931027, 10406467 and 9 more]; HSD17B1 [PMID 9799594, 16054388]; HSD17B2 [PMID 9799594, 16054388]; HSD17B4 [PMID 9799594, 16054388]; STS [PMID 1606923, 9799594, 10049998, 12145317, 16054388, 16855051].
SULT2B1 controls consumption of dehydroepiandrosterone [PMID 2268288, 8185618, 9799594, 11457664, 16855051].
SULT2B1 controls expression of CYP7B1 [PMID 27052460].
SULT2B1 has its expression controlled by PPARA [PMID 19710929]; TGFB1 [PMID 30165855].
SULT2B1 is affected by 17beta-estradiol [PMID 30165855]; 2,3,7,8-tetrachlorodibenzodioxine [PMID 11007951, 17035482, 33387578]; 2,4,6-tribromophenol [PMID 31675489]; 2,4-dibromophenyl 2,4,6-tribromophenyl ether [PMID 31675489]; 3,3',5,5'-tetrabromobisphenol A [PMID 31675489]; 5-aza-2'-deoxycytidine [PMID 23300844]; Arsenic [PMID 25304211, 32525701]; BKM120 [PMID 36139627]; CGP 52608 [PMID 28238834]; Lactic Acid [PMID 30851411]; N-nitrosodiethylamine [PMID 21527772]; Resveratrol [PMID 23557933]; antimonite [PMID 32076005]; arsenite(3-) [PMID 32076005]; benzo[a]pyrene [PMID 27901495, 33411230]; beta-naphthoflavone [PMID 32151702]; bisphenol A [PMID 31601247]; cadmium atom [PMID 21120746]; calcitriol [PMID 26485663]; cisplatin [PMID 23300844, 27392435]; colforsin daropate hydrochloride [PMID 22446829]; coumestrol [PMID 19167446]; crocidolite asbestos [PMID 25351596]; cycloheximide [PMID 11007951]; decabromodiphenyl ether [PMID 31675489].
SULT2B1 is affected by entinostat [PMID 27188386]; epoxiconazole [PMID 34182286]; folic acid [PMID 21867686]; formaldehyde [PMID 28937961]; mancozeb [PMID 33396126]; paracetamol [PMID 26690555, 33387578]; pirinixic acid [PMID 19710929]; poly(ethylene glycol) [PMID 24888373]; polychlorobiphenyl [PMID 21334430]; silicon dioxide [PMID 25895662]; sodium dodecyl sulfate [PMID 31734321]; sotorasib [PMID 36139627]; trametinib [PMID 36139627]; valproic acid [PMID 25979313, 29154799].
SULT2B1 is in a complex with RORA.